Reaction: 2 H(+) + acetate + NADPH = NADP(+) + acetaldehyde + H2O
Mass and charge balanced.

The same reaction in each source database:
- BiGG: Acetate + 2 H+ + Nicotinamide adenine dinucleotide phosphate - reduced = Acetaldehyde + H2O H2O + Nicotinamide adenine dinucleotide phosphate
- KEGG: Acetaldehyde + NADP+ + H2O <=> Acetate + NADPH + H+
- MetaCyc: acetaldehyde + NADP+ + H2O => acetate + NADPH + 2 H+
- Rhea: acetaldehyde + NADP(+) + H2O = acetate + NADPH + 2 H(+)
- SABIO-RK: H2O + NADP+ + Acetaldehyde = H+ + NADPH + Acetate
- ModelSEED: H2O + NADP + Acetaldehyde = NADPH + Acetate + 2 H+
- VMH: Water + Nicotinamide adenine dinucleotide phosphate + Acetaldehyde => 2 h + Nicotinamide adenine dinucleotide phosphate - reduced + Acetate

Names: Aldehyde dehydrogenase (acetaldehyde, NADP); Aldehyde dehydrogenase acetylaldehyde NADP mitochondrial; acetaldehyde:NADP+ oxidoreductase; Acetaldehyde:NADP+ oxidoreductase; Magnesium-activated aldehyde dehydrogenase; Potassium-activated aldehyde dehydrogenase; R00711; aldehyde dehydrogenase (acetaldehyde, NADP); aldehyde dehydrogenase (acetylaldehyde, NADP); aldehyde dehydrogenase, putative / antiquitin, putative; Potassium-activated aldehyde dehydrogenase, mitochondrial; ALD4_2; R_R00711N_p; aminobutyraldehyde dehydrogenase; 2,5-dioxovalerate dehydrogenase; aldehyde dehydrogenase (NAD(+)); aldehyde dehydrogenase (NADP(+)); aldehyde dehydrogenase [NAD(P)(+)]; L-glutamate gamma-semialdehyde dehydrogenase
EC numbers: 1.2.1.-; 1.2.1.19 (aminobutyraldehyde dehydrogenase); 1.2.1.26 (2,5-dioxovalerate dehydrogenase); 1.2.1.3 (aldehyde dehydrogenase (NAD(+))); 1.2.1.4 (aldehyde dehydrogenase (NADP(+))); 1.2.1.5 (aldehyde dehydrogenase [NAD(P)(+)]); 1.2.1.88 (L-glutamate gamma-semialdehyde dehydrogenase)
Source identifiers: BiGG ALDD2y, BiGG ALDD2ym, KEGG R00711, MetaCyc RXN0-3962, Rhea 25298, SABIO-RK 541, ModelSEED rxn00507, ModelSEED rxn30086, ModelSEED rxn31363, VMH ALDD2y
MetaNetX MNXR95750
